Organism: Homo sapiens
Source: UniProt keyword, keyword

Members (51):
ABCA12, ABHD5, ALDH3A2, ALOX12B, ALOXE3, AP1B1, AP1S1, ARSA, ARSB, ASPRV1, CASP14, CERS3, CLDN1, CLDN10, CSTA, CYP4F22, DBR1, EBP, ELOVL1, ELOVL4, ERCC2, ERCC3, FLG, GBA1, GJB2, GTF2H5, KLK11, KRT1, KRT10, KRT2, LIPN, LORICRIN, MBTPS2, NIPAL4, NSDHL, PEX7, PHYH, PIGL, PNPLA1, POMP, SDR9C7, SLC27A4, SNAP29, SPINK5, SREBF1, ST14, STS, SULT2B1, SUMF1, TGM1
VPS33B

Category: Ichthyosis